Pathway: hydrogen sulfide biosynthesis
Organism: Xylella fastidiosa (strain M12)

Class: Sulfur metabolism

Sub-pathway: sulfite from sulfate
Step 3 of 3: Phosphoadenosine 5'-phosphosulfate reductase, gene cysH (Xfasm12_0837), UniProt B0U6V9, EC 1.8.4.8
  [thioredoxin]-disulfide + sulfite + adenosine 3',5'-bisphosphate + 2 H(+) = [thioredoxin]-dithiol + 3'-phosphoadenylyl sulfate [RHEA:11724]
  Location: Cytoplasm
  Evidence for the pathway: by sequence model

Sub-pathway: hydrogen sulfide from sulfite (NADPH route)
Step 1 of 1: Sulfite reductase [NADPH] hemoprotein beta-component, gene cysI (Xfasm12_0838), UniProt B0U6W0, EC 1.8.1.2
  hydrogen sulfide + 3 NADP(+) + 3 H2O = sulfite + 3 NADPH + 4 H(+) [RHEA:13801]
  Cofactors: siroheme, [4Fe-4S] cluster
  Evidence for the pathway: by sequence model
